Pathway: 3-deoxy-D-manno-octulosonate biosynthesis
Organism: Edwardsiella ictaluri (strain 93-146)

Class: Carbohydrate biosynthesis

Sub-pathway: 3-deoxy-D-manno-octulosonate from D-ribulose 5-phosphate
Step 2 of 3: 2-dehydro-3-deoxyphosphooctonate aldolase, gene kdsA (NT01EI_1567), UniProt C5B817, EC 2.5.1.55
  D-arabinose 5-phosphate + phosphoenolpyruvate + H2O = 3-deoxy-alpha-D-manno-2-octulosonate-8-phosphate + phosphate [RHEA:14053]
  Location: Cytoplasm
  Evidence for the pathway: by sequence model
